# GFI1
Type: protein
Organism: Homo sapiens
Identifier: Q99684
Protein name: Zinc finger protein Gfi-1

Targets:
- GFI1 up-regulates Granulocyte_differentiation (phenotype) (indirect). PMID 20861919
- GFI1 down-regulates the activity of ETS1 by binding. PMID 17213822
- GFI1 down-regulates the activity of SPI1 by binding. PMID 17197705
- GFI1 represses the expression of BAX by transcriptional regulation (indirect). PMID 17213822
- GFI1 represses the expression of CYP27B1 by transcriptional regulation (indirect). PMID 15947108
- GFI1 represses the expression of EGR2 by transcriptional regulation (indirect). PMID 16923394